RB 007
Homo sapiens, Comparative Toxicogenomics Database, MeSH C515725

Interactions in context:
- RB 007 inhibits the reaction [RB 006 binds to and results in decreased activity of F9] (PMID 18506005)
